Angiopoietin receptor Tie2-mediated signaling
Source: NCI Pathway Interaction Database, through Pathway Commons. Organism: Homo sapiens.
Pathway Commons derived these pairs by rule from the database's reactions. Any PMIDs belong to those reactions, and may not test the pair.

Relations between its molecules:
Ca ++ affects MAPK1, MAPK3 [PMID 1330321, 7898932, 7992057, 8223433, 8226933, 8248196 and 72 more].
Angiotensin II affects AGTR1; ANGPT2 [PMID 10944458, 11139469, 11289054].
GTP affects DOK2 [PMID 9764820, 11689432, 16049136]; MAPK1, MAPK3 [PMID 1330321, 7898932, 7992057, 8223433, 8226933, 8248196 and 68 more]; MAPK8 [PMID 7600581, 7600582, 7652575, 8805275, 8878481, 8910292 and 43 more]; NCK1 [PMID 9764820, 11689432, 12006652, 16049136, 20332103]; PAK1 [PMID 8107774, 9764820, 10559936, 10791986, 10793146, 11094076 and 16 more].
17beta-hydroxy-5alpha-androstan-3-one affects PIK3CA, PIK3R1 [PMID 7508938, 8223433, 9600074, 9632797, 10362354, 10585289 and 6 more].
17beta-estradiol affects ANGPT1 [PMID 15350545, 16705744, 20660070, 30165855].
testosterone affects PIK3CA [PMID 7508938, 8223433, 9600074, 9632797, 10362354, 10585289 and 6 more]; PIK3R1 [PMID 7508938, 8223433, 9600074, 9632797, 10362354, 10585289 and 7 more].
reactive oxygen species affects DOK2, NCK1, PAK1 [PMID 9764820, 11689432, 16049136].
sphingosine 1-phosphate affects MAPK1, MAPK3 [PMID 1330321, 7898932, 7992057, 8223433, 8226933, 8248196 and 71 more]; MAPK8 [PMID 7600581, 7600582, 7652575, 8805275, 8910292, 9108083 and 18 more].
AKT1 changes the state of FOXO1 [PMID 10102273, 10358075, 10358076, 11030146, 11237865, 11311120 and 96 more]; NOS3 [PMID 10376602, 10376603, 10671564, 10908731, 11029403, 11044445 and 113 more].
Each of ANGPT1, TEK changes the state of CRK [PMID 9764820]; DOK2 [PMID 9478921, 9764820, 11689432, 12665569]; MMP2, PLG [PMID 10807867]; NFKB1, RELA [PMID 12609966, 12933576]; PIK3CA, PIK3R1 [PMID 7508938, 8223433, 9600074, 9632797, 10362354, 10585289 and 6 more]; PLD2 [PMID 12890486]; RASA1 [PMID 9478921, 9764820, 12665569].
ANGPT2 changes the state of PIK3CA, PIK3R1 [PMID 7508938, 8223433, 9600074, 9632797, 10362354, 10585289 and 6 more].
FES changes the state of PIK3CA, PIK3R1 [PMID 7499365, 7508938, 7675087, 8223433, 8916957, 9065461 and 14 more].
FGF2 changes the state of MAPK1, MAPK3 [PMID 1330321, 7898932, 7992057, 8223433, 8226933, 8248196 and 68 more].
FN1 changes the state of ANGPT1, ITGA5, ITGB1, TEK [PMID 17189382].
Each of GAB1, HSP90AA1, HSP90AB1, NOS2, NOS3, PTPN11 changes the state of CTNNA1, CTNNB1 [PMID 10376602, 10376603, 10908731, 11029009, 11029403, 11044445 and 14 more]; PRKG1 [PMID 10376602, 10376603, 10908731, 11029009, 11029403, 11044445 and 14 more].
Each of MAPK1, MAPK3 changes the state of ELK1 [PMID 7588619, 7889942, 8007980, 8262053, 8386592, 8477450 and 45 more].
PIK3CA changes the state of AKT1 [PMID 1374684, 1381348, 1652056, 2466336, 2833705, 7543144 and 701 more]; PTK2 [PMID 7510708, 7527052, 8634433, 9388267, 9706149, 9755104 and 10 more]; RAC1 [PMID 1374684, 1381348, 1652056, 2466336, 2833705, 7543144 and 277 more]; RPS6KB1 [PMID 7489717, 7528328, 7545671, 9218810, 9271440, 9427642 and 288 more].
PIK3R1 changes the state of AKT1 [PMID 1372019, 1374684, 1381348, 1652056, 2466336, 2833705 and 1447 more]; PTK2 [PMID 7510708, 7527052, 8634433, 10196194, 10807867, 16124896 and 7 more]; RAC1 [PMID 1372019, 1374684, 1381348, 1652056, 2466336, 2833705 and 351 more].
PLD1 changes the state of AKT1S1, DEPTOR, MAPKAP1, MLST8, MTOR, PRR5, RICTOR, RPTOR [PMID 11729323, 12388770, 12890486, 16280360, 17353194, 19114562]; ARF6 [PMID 11062263, 12388770, 12890486, 16280360, 17077126, 17353194 and 3 more]; ASAP1 [PMID 9819391, 12388770, 12890486, 16280360, 17353194, 19114562]; PIP5K1A [PMID 7629060, 10589680, 10679324, 12388770, 12890486, 14565977 and 4 more]; PIP5K1C [PMID 12388770, 12847086, 12890486, 16280360, 17353194, 19114562].
PLD2 changes the state of AKT1S1, DEPTOR, MAPKAP1, MLST8, MTOR, PRR5, RICTOR, RPTOR [PMID 1384468, 11729323, 12388770, 12890486, 16280360, 17353194 and 1 more]; ARF6 [PMID 1384468, 11062263, 12388770, 12890486, 16280360, 17077126 and 4 more]; ASAP1 [PMID 1384468, 9819391, 12388770, 12890486, 16280360, 17353194 and 1 more]; MAPK1, MAPK3 [PMID 1330321, 7898932, 7992057, 8223433, 8226933, 8248196 and 69 more]; PIP5K1A [PMID 1384468, 7629060, 10589680, 10679324, 12388770, 12890486 and 5 more]; PIP5K1C [PMID 1384468, 12388770, 12847086, 12890486, 16280360, 17353194 and 1 more].
PRKACA changes the state of CTNNA1 [PMID 10376602, 10376603, 10908731, 11029009, 11029403, 11044445 and 14 more]; CTNNB1 [PMID 9065402, 10376602, 10376603, 10908731, 11029009, 11029403 and 185 more]; PRKG1 [PMID 10376602, 10376603, 10908731, 11029009, 11029403, 11044445 and 14 more].
PTK2 changes the state of PXN [PMID 7493940, 7510708, 7527052, 7561682, 7615549, 7963537 and 100 more].
RAC1 changes the state of DOK2 [PMID 9764820, 11689432, 16049136]; MAPK8 [PMID 7600581, 7600582, 7652575, 8805275, 8878481, 8910292 and 50 more]; NCK1 [PMID 1374684, 1381348, 2466336, 2833705, 7543144, 7624799 and 126 more]; PAK1 [PMID 8107774, 9764820, 10075701, 10559936, 10791986, 10793146 and 23 more].
SHC1 changes the state of PIK3CA [PMID 1375946, 1381348, 1652056, 1718989, 7499247, 7508938 and 67 more]; PIK3R1 [PMID 1375946, 1381348, 1718989, 7499247, 7508938, 7513258 and 39 more].
TNIP2 changes the state of NFKB1 [PMID 9535861, 12609966, 12933576, 14673179]; RELA [PMID 12609966, 12933576].
AKT1 controls phosphorylation of FOXO1 [PMID 10102273, 10358075, 10358076, 11030146, 11237865, 11311120 and 94 more]; NOS3 [PMID 10376602, 10376603, 10671564, 10908731, 11029403, 11044445 and 113 more].
ANGPT1 controls phosphorylation of BMX [PMID 11416142]; DOK2 [PMID 9478921, 9764820, 11689432, 12665569]; FES [PMID 11801735, 16061664]; MAPK14 [PMID 12824293]; MAPK8 [PMID 7600581, 7600582, 7652575, 8805275, 8910292, 9108083 and 18 more]; NCK1 [PMID 9764820, 11689432, 12665569].
ANGPT2 controls phosphorylation of FES [PMID 11801735, 16061664]; FYN [PMID 11801735]; MAPK14 [PMID 12824293]; STAT5A [PMID 14726409].
Each of ARF6, FGF2, PLD2, SHC1 controls phosphorylation of MAPK1, MAPK3 [PMID 1330321, 7898932, 7992057, 8223433, 8226933, 8248196 and 68 more].
CRK controls phosphorylation of MAPK8 [PMID 7600581, 7600582, 7652575, 8805275, 8910292, 9108083 and 22 more].
GRB2 controls phosphorylation of MAPK1, MAPK3 [PMID 1330321, 7898932, 7992057, 8223433, 8226933, 8248196 and 72 more].
Each of MAPK1, MAPK3 controls phosphorylation of ELK1 [PMID 7588619, 7889942, 8007980, 8262053, 8386592, 8477450 and 42 more].
Each of NCK1, RASA1 controls phosphorylation of MAPK8 [PMID 7600581, 7600582, 7652575, 8805275, 8910292, 9108083 and 18 more].
PIK3CA controls phosphorylation of AKT1 [PMID 8524413, 8617294, 8978681, 9065430, 9108028, 9109420 and 540 more]; PTK2 [PMID 7510708, 7527052, 8634433, 10196194, 10807867]; RPS6KB1 [PMID 7489717, 7528328, 7545671, 9218810, 9271440, 9427642 and 287 more].
PIK3R1 controls phosphorylation of AKT1 [PMID 8524413, 8617294, 8978681, 9065430, 9108028, 9109420 and 1285 more]; PTK2 [PMID 7510708, 7527052, 8634433, 10196194, 10807867]; RPS6KB1 [PMID 7528328, 16061664].
PTK2 controls phosphorylation of PXN [PMID 7493940, 7510708, 7527052, 7561682, 7963537, 10807867 and 98 more].
RAC1 controls phosphorylation of MAPK8 [PMID 7600581, 7600582, 7652575, 8805275, 8878481, 8910292 and 50 more]; PAK1 [PMID 8107774, 9764820, 10559936, 10791986, 10793146, 11689432 and 12 more].
TEK controls phosphorylation of BMX [PMID 11416142]; DOK2 [PMID 9478921, 9764820, 11689432, 12665569]; FES [PMID 11801735, 16061664]; FYN [PMID 11801735]; MAPK14 [PMID 12824293]; MAPK8 [PMID 7600581, 7600582, 7652575, 8805275, 8910292, 9108083 and 18 more]; NCK1 [PMID 9764820, 11689432, 12665569]; STAT5A [PMID 14726409].
Each of ANGPT1, TEK controls transport of MMP2, PLG [PMID 10807867]; PIK3CA, PIK3R1 [PMID 7508938, 8223433, 9600074, 9632797, 10362354, 10585289 and 6 more].
Each of ANGPT2, FES, SHC1 controls transport of PIK3CA, PIK3R1 [PMID 7508938, 8223433, 9600074, 9632797, 10362354, 10585289 and 6 more].
RAC1 controls transport of PAK1 [PMID 9764820, 11689432, 16049136].
Each of AGTR1, ANGPT4, FGF2, FOXO1 controls expression of ANGPT2 [PMID 10944458, 11139469, 11289054].
ANGPT1 controls expression of ANGPT2 [PMID 10944458, 11139469, 11289054]; ELF2 [PMID 11967990].
ANGPT2 controls expression of CDKN1A [PMID 9926914, 14726409].
Each of ELF1, ELF2 controls expression of TEK [PMID 10347092, 11157678, 12117724].
Each of ETS1, F2 controls expression of ANGPT1 [PMID 15350545]; ANGPT2 [PMID 10944458, 11139469, 11289054].
STAT5A controls expression of CDKN1A [PMID 7664346, 8242752, 8343963, 8988173, 9926914, 11231058 and 20 more].
TEK controls expression of CDKN1A [PMID 9926914, 14726409]; ELF2 [PMID 11967990].
TNF controls expression of ANGPT1 [PMID 15350545].
Lecithin is consumed under control of PLD1 [PMID 1637333, 2123453, 7876145, 9797479, 9837959, 12388770 and 7 more]; PLD2 [PMID 1384468, 1637333, 2123453, 7876145, 9797479, 9837959 and 8 more].
Phosphatidylcholine is consumed under control of PLD1, PLD2 [PMID 1637333, 2123453, 7876145, 9797479, 9837959, 12388770 and 7 more].
L-arginine is consumed under control of GAB1, HSP90AA1, HSP90AB1, NOS2, NOS3, PRKACA, PTPN11 [PMID 10376602, 10376603, 10908731, 11029009, 11029403, 11044445 and 13 more].
Lecithin is used to produce 1,2-dihexadecanoyl-sn-glycerol-3-phosphate, choline [PMID 1384468, 1637333, 2123453, 7876145, 9797479, 9837959 and 8 more].
Phosphatidylcholine is used to produce 1,2-dihexadecanoyl-sn-glycerol-3-phosphate, choline [PMID 1637333, 2123453, 7876145, 9797479, 9837959, 12388770 and 7 more].
L-arginine is used to produce L-citrulline, nitric oxide [PMID 10376602, 10376603, 10908731, 11029009, 11029403, 11044445 and 13 more].
Each of GAB1, HSP90AB1, PRKACA, PTPN11 controls production of L-citrulline, nitric oxide [PMID 10376602, 10376603, 10908731, 11029009, 11029403, 11044445 and 13 more].
HSP90AA1 controls production of L-citrulline [PMID 10376602, 10376603, 10908731, 11029009, 11029403, 11044445 and 13 more]; nitric oxide [PMID 7526779, 8782602, 9173876, 10376602, 10376603, 10908731 and 22 more].
NOS2 controls production of L-citrulline [PMID 10376602, 10376603, 10908731, 11029009, 11029403, 11044445 and 13 more]; nitric oxide [PMID 7526779, 7692964, 8782602, 8910438, 8975779, 9173876 and 89 more].
NOS3 controls production of L-citrulline [PMID 7545544, 7558036, 10376602, 10376603, 10908731, 11029009 and 15 more]; nitric oxide [PMID 7515611, 7526779, 7545544, 7558036, 8782602, 9173876 and 42 more].
PLD1 controls production of choline [PMID 1637333, 2123453, 7876145, 8530346, 9140189, 9582313 and 17 more]; 1,2-dihexadecanoyl-sn-glycerol-3-phosphate [PMID 1637333, 2123453, 7876145, 9797479, 9837959, 12388770 and 7 more].
PLD2 controls production of choline [PMID 1384468, 1637333, 2123453, 7876145, 8530346, 9140189 and 17 more]; 1,2-dihexadecanoyl-sn-glycerol-3-phosphate [PMID 1384468, 1637333, 2123453, 7876145, 9797479, 9837959 and 8 more].
Found in complexes with one another: ANGPT1, ITGA5, ITGB1, TEK [PMID 3546305, 9914169, 10684262, 12297042, 12682293, 12902636 and 3 more].
Found in complexes with one another: ANGPT1, GRB14, TEK.
Found in complexes with one another: ANGPT1, GRB2, TEK.
Found in complexes with one another: ANGPT1, GRB7, TEK.
Found in complexes with one another: ANGPT1, SHC1, TEK.
Found in complexes with one another: ANGPT1, TEK, TNIP2.
Found in complexes with one another: ANGPT2, TEK.
Found in complexes with one another: PTPN11, TEK.
Found in complexes with one another: DOK2, NCK1, PAK1 [PMID 12034353].
Found in complexes with one another: CRK, DOK2.
Found in complexes with one another: DOK2, RASA1.
Found in complexes with one another: NFKB1, RELA [PMID 9556555, 9738011, 11973130, 12620219, 12972430, 14707079 and 3 more].
Found in complexes with one another: PIK3CA, PIK3R1 [PMID 10372961, 10508235, 11114738, 13678960, 14681455, 15689573 and 7 more].

Genes (70): AGTR1, AKT1, AKT1S1, ANGPT1, ANGPT2, ANGPT4, ARF6, ASAP1, BMX, CDKN1A, CRK, CTNNA1, CTNNB1, DEPTOR, DOK2, ELF1, ELF2, ELK1, ETS1, F2, FES, FGF2, FN1, FOXO1, FYN, GAB1, GRB14, GRB2, GRB7, HSP90AA1, HSP90AB1, ITGA5, ITGB1, MAPK1, MAPK14, MAPK3, MAPK8, MAPKAP1, MLST8, MMP2, MTOR, NCK1, NFKB1, NOS2, NOS3, PAK1, PIK3CA, PIK3R1, PIP5K1A, PIP5K1C, PLD1, PLD2, PLG, PRKACA, PRKG1, PRR5, PTK2, PTPN11, PXN, RAC1, RASA1, RELA, RICTOR, RPS6KB1, RPTOR, SHC1, STAT5A, TEK, TNF, TNIP2
Small molecules (15): 1,2-dihexadecanoyl-sn-glycerol-3-phosphate; 17beta-estradiol; 17beta-hydroxy-5alpha-androstan-3-one; Angiotensin II; Ca ++; GTP; L-arginine; L-citrulline; Lecithin; Phosphatidylcholine; choline; nitric oxide; reactive oxygen species; sphingosine 1-phosphate; testosterone